Diaph3 mouse PMID:32576838
Organism: Mus musculus
Type: Gene Ontology causal activity model

Activities:
1. activity of Diaph3 [mutant phenotype: PMID 32576838]
   is causally upstream of or within integrin-mediated signaling pathway [mutant phenotype: PMID 32576838]

2. activity of Diaph3 [mutant phenotype: PMID 32576838]
   is causally upstream of or within gene expression [mutant phenotype: PMID 32576838]

3. activity of Diaph3 [mutant phenotype: PMID 32576838]
   is causally upstream of or within establishment of cell polarity [mutant phenotype: PMID 32576838]

4. activity of Diaph3 [mutant phenotype: PMID 32576838]
   is causally upstream of or within hematopoietic stem cell homeostasis [mutant phenotype: PMID 32576838]

Gene products: Diaph3